sodium bisulfide
Bos taurus, Comparative Toxicogenomics Database, MeSH C025451

Effects on cell and tissue processes:
- Galactose promotes the reaction [sodium bisulfide results in increased necrotic cell death], in Pulmonary Artery, Endothelial Cells, Cells, Cultured (PMID 29088535)
- sodium bisulfide results in increased necrotic cell death, in Pulmonary Artery, Endothelial Cells, Cells, Cultured (PMID 29088535)
- Sodium Nitrite inhibits the reaction [sodium bisulfide results in increased necrotic cell death], in Pulmonary Artery, Endothelial Cells, Cells, Cultured (PMID 29088535)
